ton (ZFIN:ZDB-GENE-070427-6)
Organism: Danio rerio
Type: Gene Ontology causal activity model

Annotated activities:
- ZDB-GENE-070427-6 acts causally upstream of or within inner ear morphogenesis [mutant phenotype: PMID 17574823]
- ZDB-GENE-070427-6 acts causally upstream of or within otolith formation [mutant phenotype: PMID 17574823]